Hs6st3 (MGI:MGI:1354960)
Organism: Mus musculus
Type: Gene Ontology causal activity model

Annotated activities:
- Hs6st3 has heparan sulfate 6-sulfotransferase activity [direct assay: PMID 10644753]
- Hs6st3 acts causally upstream of or within heparan sulfate proteoglycan biosynthetic process [direct assay: PMID 10644753]